Regulon: AnsR regulon
Organism: Bacillus licheniformis DSM 13
Source: RegPrecise 3
Regulator type: Transcription factor
Regulation mode: repressor (activator)
Size: 3 genes in 2 operons
Method: comparative genomics reconstruction; positions are relative to the first gene's start codon
Biological process: Asparagine degradation
Effector: Asparagine
Regulator family: XRE
Regulator locus tag: BLi04141
Regulog: AnsR - Bacillales

Regulated operons:
- ansR. Site: TACGCTT-(0)-TATGCGT at -130 (score -1.6). Genes: ansR (BLi04141): Transcriptional regulator of asparagine degradation, Xre family.
- ansA-ansB. Site: ACGCATA-(0)-AAGCGTA at -99 (score 7.3). Genes: ansA (BLi04140): L-asparaginase (EC 3.5.1.1); ansB (BLi04139): Aspartate ammonia-lyase (EC 4.3.1.1).
